Curated chemical-gene interactions, Comparative Toxicogenomics Database
Organism: Sus scrofa

Interactions in context:
- the compound inhibits the reaction [CYP2A19 protein results in increased hydroxylation of coumarin] (PMID 30599194)
- the compound inhibits the reaction [[CYP2A19 protein results in increased hydroxylation of coumarin] which results in increased chemical synthesis of 7-hydroxycoumarin] (PMID 30599194)
- the compound inhibits the reaction [CYP2E1 protein results in increased hydroxylation of 4-nitrophenol] (PMID 30599194)
- the compound inhibits the reaction [[CYP2E1 protein results in increased hydroxylation of 4-nitrophenol] which results in increased chemical synthesis of 4-nitrocatechol] (PMID 30599194)

Effects on cell and tissue processes:
- the compound results in decreased 4-nitrophenol catabolic process, in Microsomes, Liver (PMID 30599194)
- the compound results in decreased coumarin catabolic process, in Microsomes, Liver (PMID 30599194)

Compound: 2-aminoacetophenone (MeSH C055495)
